pparg (ZFIN:ZDB-GENE-990415-213)
GO-CAM causal activity model. Organism: Danio rerio.

Annotated activities:
- pparg acts causally upstream of or within triglyceride homeostasis [PMID 23416188]